Herc4 (MGI:MGI:1914595)
Organism: Mus musculus
Type: Gene Ontology causal activity model

Annotated activities:
- Herc4 has ubiquitin protein ligase activity [PMID 17967448]